Critical Role of PARPs in Regulating Innate Immune Responses
The Critical Role of PARPs in Regulating Innate Immune Responses. Huifang Zhu, et al. Front Immunol. 2021;12:712556. PMC8341640, F2

PARPs regulate the RNA sensors-mediated antiviral innate immune responses. (A) ZAP inhibits Sindbis virus (SINV) and Japanese encephalitis virus (JEV) probably by enhancing the RIG-I signaling pathway. (B) PARP9 recognizes and binds to dsRNA from reovirus or poly(I:C) and subsequently binds to and activates the PI3K regulatory subunit p85, and then further triggers the downstream AKT3 activation to phosphorylate IRF3 and IRF7 for IFN-I production. (C) The infection of vesicular stomatitis virus (VSV), influenza virus, Newcastle disease virus (NDV), Sendai virus (SeV), encephalomyocarditis virus (EMCV), or herpes simplex virus-1 (HSV-1) could activate the aryl hydrocarbon receptor (AhR), which subsequently upregulates the expression of PARP7. PARP7 physically interacts with TBK1 and inhibits its activity by ADP-ribosylation, abolishing the antiviral IFN-I signaling pathway. Dashed lines indicate uncertain interactions or that the underlying mechanism is not known.

Automatic matches of the figure's words to Homo sapiens gene names (unchecked): PARP9, IRF3, AKT3, IRF7, AHR, TBK1
Automatic matches of the figure's words to Mus musculus gene names (unchecked): Parp9, Irf3, Akt3, Irf7, Ahr, Tbk1
